MNXR165186: reaction in the MetaNetX namespace

Reaction: UDP (MNXM1102128) + H(+) (MNXM1) + digitoxigenin didigitoxoside (MNXM819586) = UDP-alpha-D-digitoxose (MNXM819580) + evatromonoside (MNXM819584)
Mass and charge balanced.
Compounds:
- UDP (MNXM1102128; chebi:58223), C9H11N2O12P2, charge -3, SMILES O=C1C=CN([C@@H]2O[C@H](COP(=O)([O-])OP(=O)([O-])[O-])[C@@H](O)[C@H]2O)C(=O)N1
- H(+) (MNXM1; mnx:PROTON), H, charge 1, SMILES [H+]
- digitoxigenin didigitoxoside (MNXM819586; metacycM:CPD-22619), C35H54O10, charge 0, SMILES C[C@H]1O[C@@H](O[C@H]2[C@@H](O)C[C@H](O[C@H]3CC[C@@]4(C)[C@H](CC[C@@H]5[C@@H]4CC[C@]4(C)[C@@H](C6=CC(=O)OC6)CC[C@]54O)C3)O[C@@H]2C)C[C@H](O)[C@@H]1O
- UDP-alpha-D-digitoxose (MNXM819580; metacycM:CPD-22609), C15H22N2O15P2, charge -2, SMILES C[C@H]1O[C@H](OP(=O)([O-])OP(=O)([O-])OC[C@H]2O[C@@H](N3C=CC(=O)NC3=O)[C@H](O)[C@@H]2O)C[C@H](O)[C@@H]1O
- evatromonoside (MNXM819584; metacycM:CPD-22617), C29H44O7, charge 0, SMILES C[C@H]1O[C@@H](O[C@H]2CC[C@@]3(C)[C@H](CC[C@@H]4[C@@H]3CC[C@]3(C)[C@@H](C5=CC(=O)OC5)CC[C@]43O)C2)C[C@H](O)[C@@H]1O
EC numbers: 2.4.1

The same reaction in each source database:
- MetaCyc RXN-20978: UDP-alpha-D-digitoxose + evatromonoside => digitoxigenin didigitoxoside + UDP + H+
